Organism: Homo sapiens
Source: UniProt keyword, keyword

Members (9):
1. DGAT2, GK, GK2, GK3, GK5, MOGAT1, MOGAT2, MOGAT3, PLA2G4A

Category: Glycerol metabolism